Complex: Nr3c1-Stat5a-Stat5b complex
Organism: Mus musculus
Source: CORUM 5.0

Subunits:
1. Nr3c1
2. Stat5a
3. Stat5b